EC 2.7.11.14: rhodopsin kinase (BRENDA) (part 1 of 4)

Protein in Bos taurus: GRK1 (P28327) [Lorenz 1991, Palczewski 1992, Singh 2008, Tesmer 2012, Jones Brunette 2016, Abbas 2019]; studied in [Weller 1975, Shichi 1978, Shichi 1983, Benovic 1986, Palczewski 1988a, Palczewski 1991, Adamus 1993, Sitaramayya 1986, Palczewski 1988b, Lee 1982, Palczewski 1990, Kelleher 1990, Onorato 1991, Chen 2000, Dean 1996, Senin 2002, Sokal 2001, Cai 1999, Zhao 1999, Bruel 2000, Cha 1997, Chen 1995, Palczewski 1995, Satpaev 1998, Shi 1998]; studied in [Maeda 2003, Komolov 2005, Senin 2004, Higgins 2006, Ames 2006, Orban 2012, Grigoriev 2012, Araujo 2014]
Reaction and mechanism in Bos taurus: ATP + rhodopsin = ADP + phosphorhodopsin (mechanism) [Palczewski 1991, Adamus 1993, Palczewski 1988b, Palczewski 1990, Kelleher 1990]
Natural substrates and products in Bos taurus: ATP + rhodopsin -> ADP + phosphorylated rhodopsin (light-dependent deactivation of rhodopsin involves receptor phosphorylation that is mediated by the highly specific protein kinases rhodopsin kinase) [Lorenz 1991]; ATP + rhodopsin -> ADP + phosphorhodopsin [Lorenz 1991, Shichi 1983, Benovic 1986, Palczewski 1988a, Palczewski 1991, Sitaramayya 1986, Palczewski 1988b, Palczewski 1990, Chen 2000, Dean 1996, Cai 1999, Zhao 1999, Bruel 2000, Cha 1997, Satpaev 1998, Shi 1998, Maeda 2003, Komolov 2005, Senin 2004, Higgins 2006, Singh 2008, Araujo 2014, Abbas 2019]; ATP + rhodopsin -> ADP + phosphorhodopsin (light-dependent initiating of deactivation of rhodopsin) [Lorenz 1991]; RK phosphorylates other color opsins in vivo [Lorenz 1991]; ATP + rhodopsin -> ADP + phosphorhodopsin (second messenger-independent protein kinase, involved in the deactivation of photolyzed rhodopsin) [Palczewski 1992]; ATP + rhodopsin -> ADP + phosphorhodopsin (phosphorylation of rhodopsin may control passive permeability to certain ions in rod outer segments, so mediating the responsiveness to a light impulse) [Weller 1975]; ATP + rhodopsin -> ADP + phosphorhodopsin (enzyme in vivo is probably inactive in the dark, but is almost fully activated in the light) [Shichi 1978]; ATP + rhodopsin -> ADP + phosphorhodopsin (involved in quenching of the excitational pathway of phototransduction) [Adamus 1993]; ATP + rhodopsin -> ADP + phosphorhodopsin (phosphorylation of enzyme may represent one of the control mechanisms for rhodopsin phosphorylation) [Lee 1982]; ATP + rhodopsin -> ADP + phosphorhodopsin (major regulatory mechanism for the control of photorhodopsin transduction pathway) [Kelleher 1990]; ATP + rhodopsin -> ADP + phosphorhodopsin (involved in a mechanism for quenching or terminating the visual signal involving the interaction of metarhodopsin II with RK and arrestin, phosphorylation of light-activated rhodopsin by RK is the key step in the signal-termination reaction) [Onorato 1991, Sokal 2001]; ATP + rhodopsin -> ADP + phosphorhodopsin (deactivation of photoexcited rhodopsin by its phosphorylation by RK, in vivo, since ATP is present, RK exists in an autophosphorylated state) [Senin 2002]; ATP + rhodopsin -> ADP + phosphorhodopsin (specific and Ca2+-dependent recoverin/RK interaction may play an important role in photoreceptor light adaptation) [Chen 1995]; ATP + rhodopsin -> ADP + phosphorhodopsin (RK partially terminates the biochemical events that follow photon absorption) [Palczewski 1995]
Natural substrates and products in Bos taurus: ATP + rhodopsin -> ADP + phosphorhodopsin (conformational flexibility of GRK1 is reduced in the presence of either Mg2+-ATP or rhodopsin, with Mg2+ATP having the greatest effect) [Orban 2012]; ATP + rhodopsin TM5 -> ADP + phosphorhodopsin TM5 [Jones Brunette 2016]
Substrates and products in Bos taurus: ATP + rhodopsin -> ADP + phosphorhodopsin (domain structure, catalytic domain of 270 amino acids in the center of the sequence) [Lorenz 1991]; ATP + rhodopsin -> ADP + phosphorhodopsin (highly specific for rhodopsin) [Lorenz 1991]; ATP + rhodopsin -> ADP + phosphorhodopsin (light-dependent phosphorylation) [Lorenz 1991, Benovic 1986, Kelleher 1990, Senin 2002, Chen 1995]; ATP + rhodopsin -> ADP + phosphorhodopsin (highly specific for photobleached rhodopsin) [Lorenz 1991, Palczewski 1992, Weller 1975, Adamus 1993, Palczewski 1988b, Lee 1982, Palczewski 1990, Kelleher 1990, Sokal 2001, Zhao 1999, Palczewski 1995, Satpaev 1998, Maeda 2003]; ATP + rhodopsin -> ADP + phosphorhodopsin (phosphorylates serine and threonine residues in the carboxy-terminal region of opsin peptide) [Lorenz 1991, Benovic 1986]; ATP + peptide -> ADP + phosphopeptide (low catalytic efficiency of RK toward a peptide containing its major autophosphorylation site) [Palczewski 1992]; ATP + protein -> ADP + phosphoprotein (autophosphorylation) [Palczewski 1992]; ATP + rhodopsin -> ADP + phosphorhodopsin (high-gain phosphorylation of rhodopsin) [Palczewski 1992, Chen 2000, Dean 1996, Senin 2002, Chen 1995, Maeda 2003]; ATP + rhodopsin -> ADP + phosphorhodopsin (domain structure) [Palczewski 1992, Sokal 2001, Palczewski 1995, Maeda 2003]; ATP + rhodopsin -> ADP + phosphorhodopsin (phosphorylates bovine rhodopsin) [Weller 1975, Palczewski 1988a, Palczewski 1991, Adamus 1993, Sitaramayya 1986, Palczewski 1988b, Kelleher 1990, Onorato 1991, Dean 1996, Sokal 2001, Zhao 1999]; not: unbleached rhodopsin [Weller 1975, Palczewski 1995]; not: casein, phosvitin, histones [Weller 1975, Shichi 1978, Shichi 1983]; ATP + rhodopsin => ADP + phosphorhodopsin (phosphorylates rhodopsin in the disc-membrane) [Shichi 1978]; ATP + rhodopsin => ADP + phosphorhodopsin (highly specific for rhodopsin) [Shichi 1978, Shichi 1983]; ATP + rhodopsin => ADP + phosphorhodopsin (light-dependent phosphorylation) [Shichi 1978, Shichi 1983]; ATP + rhodopsin => ADP + phosphorhodopsin (preferred substrate: ATP) [Shichi 1978]; ATP + rhodopsin => ADP + phosphorhodopsin (phosphorylates bovine rhodopsin) [Shichi 1978, Shichi 1983]; ATP + rhodopsin => ADP + phosphorhodopsin (rhodopsin with multiphosphorylation sites) [Shichi 1978]; GTP + rhodopsin -> GDP + phosphorhodopsin (can replace ATP to a lesser extent) [Shichi 1978, Shichi 1983, Palczewski 1990]; not: protamine [Shichi 1978, Shichi 1983]; ATP + rhodopsin => ADP + phosphorhodopsin (incorporation of 5-7 phosphate groups/mol rhodopsin) [Shichi 1983]
Substrates and products in Bos taurus: ATP + rhodopsin => ADP + phosphorhodopsin (catalyzes the transfer of the terminal gamma phosphate group of ATP to the opsin protein) [Shichi 1983]; ATP + rhodopsin => ADP + phosphorhodopsin (phosphorylates serine and threonine residues in the carboxy-terminal region of opsin peptide) [Shichi 1983]; ATP + beta-adrenergic receptor -> ADP + phospho-beta-adrenergic receptor (phosphorylates rhodopsin better than betaAR) [Benovic 1986]; ATP + rhodopsin -> ADP + phosphorhodopsin (preferred substrate: photobleached rhodopsin) [Benovic 1986, Maeda 2003]; beta-adrenergic receptor kinase, EC 2.7.1.126, is also capable of rhodopsin phosphorylation in a light-dependent manner [Benovic 1986]; ATP + rhodopsin -> ADP + phosphorhodopsin (specificity of ATP-binding site) [Palczewski 1988a, Palczewski 1990]; ATP + rhodopsin -> ADP + phosphorhodopsin (preferred substrate: ATP) [Palczewski 1988a, Palczewski 1990, Sokal 2001]; GTP + rhodopsin -> GDP + phosphorhodopsin (very poor substrate) [Palczewski 1988a, Sokal 2001]; ATP + DDEASTTVSKTETSQVARRR -> ? (synthetic peptide C, very poor substrate) [Palczewski 1991]; ATP + rhodopsin -> ADP + phosphorhodopsin (only phosphorylates C-terminal sites of rhodopsin, role of the cytoplasmic loops and C-terminal region of rhodopsin in binding and activating enzyme, V-VI loop is crucial for kinase binding, truncated forms of rhodopsin as substrates) [Palczewski 1991]; ATP + peptide -> ADP + phosphopeptide (monophosphorylated) [Adamus 1993]; ATP + rhodopsin -> ADP + phosphorhodopsin (phosphorylates multiple serine and threonine residues in the C-terminal region of opsin peptide in the sequence 334-343, incorporation of up to 7 phosphates, rate of incorporation of the first phosphates is slower than the rate of formation of more highly phosphorylated species) [Adamus 1993]; enzyme quenches light activation of cGMP phosphodiesterase in a reconstituted system [Sitaramayya 1986]; ATP + peptide -> ADP + phosphopeptide (containing sites phosphorylated in rhodopsin) [Palczewski 1988b, Sokal 2001]; ATP + peptide -> ADP + phosphopeptide (less amount of phosphoryl group incorporation than of rhodopsin) [Palczewski 1988b]; ATP + rhodopsin -> ADP + phosphorhodopsin (phosphorylates rhodopsin in the disc-membrane) [Palczewski 1988b]; ATP + rhodopsin -> ADP + phosphorhodopsin (phosphorylates rhodopsin solubilized in dodecyl maltoside) [Palczewski 1988b]; ATP + rhodopsin -> ADP + phosphorhodopsin (blocking of SH- and amino-groups of rhodopsin by chemical modification does not affect phosphorylation, except for succinylated rhodopsin, the binding or recognition site of enzyme contains multiple regions of rhodopsin) [Palczewski 1988b]
Substrates and products in Bos taurus: ATP + rhodopsin -> ADP + phosphorhodopsin (phosphorylates rhodopsin from cattle, rabbit, pig, alligator, best substrate: bovine rhodopsin) [Palczewski 1988b]; not: succinylated rhodopsin [Palczewski 1988b]; not: glycogen synthetase [Palczewski 1988b]; ATP + rhodopsin -> ADP + phosphorhodopsin (5-6 mol phosphate/mol rhodopsin) [Palczewski 1990]; ATPgammaS + rhodopsin -> ? (ATPgammaS is a good substrate, 2-3 mol phosphate/mol rhodopsin) [Palczewski 1990]; ATP + peptide -> ADP + phosphopeptide (corresponding to the C-terminus and loop 5-6 of opsin, poor substrates, phosphorylates serine and threonine residues in each peptide) [Kelleher 1990]; ATP + rhodopsin -> ADP + phosphorhodopsin (catalyzes multisite phosphorylation of purified rhodopsin in phospholipid vesicles) [Kelleher 1990]; ATP + peptide -> ADP + phosphopeptide (acid-rich peptides, RK prefers acid residues localized to the C-terminal side of the serine) [Onorato 1991, Sokal 2001]; ATP + rhodopsin -> ADP + phosphorhodopsin (preferred substrate: light-activated form of rhodopsin, i.e. metarhodopsin II) [Onorato 1991, Dean 1996, Senin 2002, Cai 1999]; ATP + rhodopsin -> ADP + phosphorhodopsin (rhodopsin with multiphosphorylation sites) [Onorato 1991]; ATP + rhodopsin -> ADP + phosphorhodopsin (recombinant RK expressed in SF9 cells catalyzes high-gain phosphorylation in which photoactivation of one rhodopsin molecule causes incorporation of up to several hundred phosphates into the total rhodopsin pool) [Chen 2000, Chen 1995]; ATP + rhodopsin -> ADP + phosphorhodopsin (fully bleached rhodopsin) [Chen 2000]; ATP + 338-SKTETSQVAPA-348 -> ? (peptide containing the last 11 amino acids of the C-terminal of bovine rhodopsin) [Dean 1996]; ATP + 338-SKTETSQVAPA-348 -> ? (phosphorylated at Ser-343, about 11% of the rate with rhodopsin, photoactivated rhodopsin-dependent, soluble active kinase catalyzes photoactivated rhodopsin-independent peptide phosphorylation) [Dean 1996]; ATP + rhodopsin -> ADP + phosphorhodopsin (the interaction of RK-ATP complex with photoactivated rhodopsin leads to the formation, presumably due to the reorganization of the protein structure, of a soluble active kinase species which reverts to the inactive resting state in a time-dependent fashion, the active kinase catalyzes a photoactivated rhodopsin-independent peptide phosphorylation and dark-phosphorylation of rhodopsin, two-step model for enzyme activation and catalysis) [Dean 1996]; ATP + rhodopsin -> ADP + phosphorhodopsin (incorporation of 1.8 mol phosphate/mol of RK) [Dean 1996]
Substrates and products in Bos taurus: ATP + rhodopsin -> ADP + phosphorhodopsin (RK normally exists in an inactive resting state and is only activated following interaction with photoactivated rhodopsin) [Dean 1996, Senin 2002]; ATP + peptide -> ADP + phosphopeptide [Senin 2002, Maeda 2003]; ATP + rhodopsin -> ADP + phosphorhodopsin (RK binds to the cytoplasmic loops of photolyzed rhodopsin, forming a stable complex, and then phosphorylating it at the C-terminus, phosphorylation at different sites, including Ser-334, Ser-338 and Ser342, may play different roles in phototransduction) [Sokal 2001]; ATP + rhodopsin -> ADP + phosphorhodopsin (effect of bovine rhodopsin mutants with disulfide cross-links between different cytoplasmic regions on the possibility to serve as substrate, only substrate is a rhodopsin mutant containing a disulfide cross-link between Cys-65 and Cys-316) [Cai 1999]; ATP + peptide -> ADP + phosphopeptide (acidic peptides, stimulated by photolyzed rhodopsin, K-491 of RK participates in substrate binding) [Palczewski 1995]; ATP + rhodopsin -> ADP + phosphorhodopsin (the autophosphorylation region of RK is involved in binding of ATP to the catalytic site and may regulate selectivity of the site of phosphorylation) [Palczewski 1995]; ATP + rhodopsin -> ADP + phosphorhodopsin (phosphorylation sites of photolyzed rhodopsin) [Palczewski 1995, Maeda 2003]; not: apoprotein opsin [Palczewski 1995]; ATP + rhodopsin -> ADP + phosphorhodopsin (substrates: R135K, R135Q, R135A and R135L mutants of bovine rhodopsin, R135A is phosphorylated even in the absence of 11-cis-retinal) [Shi 1998]; ATP + rhodopsin -> ADP + phosphorhodopsin (regulation of GRK1) [Maeda 2003]; ATP + rhodopsin -> ADP + phosphorhodopsin (rhodopsin in rod outer segment membranes) [Higgins 2006]; the enzyme performs autophosphorylation in a light-dependent manner [Higgins 2006]; nucleotide binding and conformational change, overview [Singh 2008]; ATP + rhodopsin -> ADP + phosphorylated rhodopsin [Grigoriev 2012]; ATP + 11-cis-retinal-rhodopsin -> ADP + 11-cis-retinal-phosphorhodopsin [Araujo 2014]; ATP + 13-cis-retinal-rhodopsin -> ADP + 13-cis-retinal-phosphorhodopsin [Araujo 2014]; ATP + 9-cis-retinal-rhodopsin -> ADP + 9-cis-retinal-phosphorhodopsin [Araujo 2014]; the enzyme is under specific control of the neuronal Ca2+-sensor protein recoverin. In the dark state of the photoreceptor cell, the Ca2+-saturated form of recoverin forms a complex with the enzyme, which prevents binding of the enzyme to rhodopsin [Abbas 2019]
Cofactors in Bos taurus: ATP [Komolov 2005, Senin 2004, Higgins 2006, Singh 2008]
Metals and ions in Bos taurus: Mg2+ (requirement) [Lorenz 1991, Weller 1975, Shichi 1978, Shichi 1983, Benovic 1986, Palczewski 1988a, Palczewski 1991, Adamus 1993, Sitaramayya 1986, Palczewski 1988b, Lee 1982, Palczewski 1990, Kelleher 1990, Sokal 2001]; Mg2+ [Palczewski 1992, Onorato 1991, Chen 2000, Dean 1996, Senin 2002, Cai 1999, Zhao 1999, Bruel 2000, Cha 1997, Chen 1995, Palczewski 1995, Satpaev 1998, Shi 1998, Maeda 2003, Komolov 2005, Senin 2004, Higgins 2006, Singh 2008]; Mg2+ (inhibition at high concentrations) [Palczewski 1988a]; Mg2+ (inhibitory in excess, presumably by formation of Mg-ATP-Mg) [Palczewski 1988b]; Mg2+ (actual substrate: Mg-ATP complex, plus activation by free Mg2+-ions) [Palczewski 1988b]; Mg2+ (the optimum activation is obtained with a 10:1 ratio of Mg2+/ATP) [Palczewski 1988b]; Mg2+ (1 mM required) [Sokal 2001]; Ca2+-independent phosphorylation of rhodopsin [Chen 1995]; Ca2+ (controls the binding of recoverin to the enzyme) [Komolov 2005]; Ca2+ (dependent on, rhodopsin phosphorylation in rod outer segment membranes) [Senin 2004]; Ca2+ (induces a conformational change, while in the calciumfree form, the myristoyl group is held within a hydrophobic cleft, addition of calcium leads to its release and to membrane binding, inhibits rhodopsin binding to the enzyme via recoverin, which binds to the amphipathic peptide at the N-terminus of the enzyme and blocks rhodopsin binding) [Higgins 2006]; Ca2+ (affects enzyme binding to rhodopsin, induces binding of recoverin to the enzyme inhibiting its activity, NMR structure determination and analysis of the ternary complex RK25-Ca2+-recoverin) [Ames 2006]; Ca2+ (regulation of the rhodopsin activity by recoverin and calmodulin is Ca2+-dependent) [Grigoriev 2012]; Ca2+ (Ca2+ controls the binding of recoverin to the enzyme) [Abbas 2019]
Activators (+) in Bos taurus: rhodopsin (activates) [Palczewski 1992]; not activated by cAMP [Weller 1975, Lee 1982]; not activated by cGMP, dibutyryl-cGMP [Weller 1975]; spermidine (slight stimulation) [Shichi 1978]; D-myo-Inositol 1-phosphate (about 20% activation, between 0.0003 mM and 0.1 mM, slightly inhibitory at higher concentrations) [Palczewski 1988a]; mastoparan (stimulates, mechanism) [Palczewski 1991]; various enzymatically truncated forms of photolyzed rhodopsin stimulate, light-dependent [Palczewski 1991]; rhodopsin (activation, allosteric, the kinase binds to cytoplasmic loops of rhodopsin) [Palczewski 1991]; not activated by cyclic nucleotides [Lee 1982]; rhodopsin (RK normally exists in an inactive resting state and is only activated following interaction with photoactivated rhodopsin) [Dean 1996, Senin 2002]; polycation (activates approximately 2fold) [Sokal 2001]; rhodopsin (photolyzed rhodopsin stimulates) [Chen 1995, Palczewski 1995, Maeda 2003]; mastoparan (enhances peptide phosphorylation) [Maeda 2003]; molecular mechanisms of GRK1 activation [Maeda 2003]; influence of complexing lipids on the activity of the solubilized enzyme [Senin 2004]
Inhibitors (-) in Bos taurus: not inhibited by a synthetic peptide corresponding to the major or minor autophosphorylation site of RK [Palczewski 1992]; dibutyryl-cAMP (weak, not in the dark) [Weller 1975]; not inhibited by cAMP; not inhibited by cGMP; not inhibited by dibutyryl-GMP [Weller 1975]; papaverine (weak, not in the dark) [Weller 1975]; Phosphodiesterase inhibitor SQ 20009 (light-dependent) [Weller 1975]; theophylline (light-dependent) [Weller 1975]; 5'-AMP (1 mM, 50% inhibition) [Shichi 1978, Shichi 1983]; adenosine (1 mM, 50% inhibition) [Shichi 1978, Shichi 1983]; Digitonin (0.1%, 50% inhibition) [Shichi 1978]; emulphogene (0.1%, 50% inhibition) [Shichi 1978]; not inhibited by cAMP; not inhibited by cGMP; not inhibited by K+ [Shichi 1978]; Na+ (0.1 M, 90% inhibition) [Shichi 1978, Shichi 1983]; Zn2+ (1 mM, 90% inhibition) [Shichi 1978, Shichi 1983]; Digitonin (0.1%, about 60% inhibition) [Shichi 1983]; emulphogene (BC720, 0.1%, about 60% inhibition) [Shichi 1983]; not inhibited by cAMP; not inhibited by cGMP; not inhibited by K+; not inhibited by spermidine [Shichi 1983]; 2',3'-dideoxyadenosine [Palczewski 1988a]; 3'-deoxyadenosine [Palczewski 1988a]; 5'-AMP (competitive inhibition with respect to ATP) [Palczewski 1988a]; 5'-deoxyadenosine [Palczewski 1988a]; adenosine (competitive inhibition with respect to ATP) [Palczewski 1988a]; adenosine 5'-monosulfate [Palczewski 1988a]; ADP (competitive inhibition with respect to ATP) [Palczewski 1988a]; ATP-analogues (weak or no inhibition, overview) [Palczewski 1988a]; cAMP (weak) [Palczewski 1988a]; D-myo-Inositol 1-phosphate (weak, above 0.1 mM, stimulates below) [Palczewski 1988a]; inositol triphosphate (weak) [Palczewski 1988a]; Mg2+ (at high concentrations; requirement at lower concentrations) [Palczewski 1988a, Sokal 2001]; little inhibition by S-adenosyl-L-methionine, coenzyme A, methylene adenosine 5'-triphosphate, imidoadenosine 5'-triphosphate, adenosine 9-arabinofuranoside 5'-monophosphate, GMP, adenosine N1-oxide; not inhibited by 2'-deoxyadenosine, adenosine 2',3'-monophosphate, adenosine 2'-deoxy-3,5-monophosphate, inosine monophosphate, guanosine, GDP, xanthosine 5'-monophosphate, hypoxanthine 9-arabinofuranoside, 1-N6-ethenoadenosine monophosphate, NAD+, NADH, NADP+, NADPH; not inhibited by cAMP; not inhibited by cGMP [Palczewski 1988a]; not inhibited by Na+ [Sitaramayya 1986]; 5'-[p-(fluorosulfonyl)benzoyl]adenosine (pseudo-first-order kinetics, MgATP and ATP protect almost completely, rhodopsin only slightly, Mg2+ not at all) [Palczewski 1988b]
Inhibitors (-) in Bos taurus: Ca2+ (at concentrations equal to Mg2+, forms an unproductive Ca-ATP complex, Mg2+ partially reverses) [Palczewski 1988b]; EDTA [Palczewski 1988b]; K+ (weak, only at high concentrations) [Palczewski 1988b]; Mg2+ (above 10 mM, presumably by formation of Mg-ATP-Mg; requirement at lower concentrations) [Palczewski 1988b]; Na+ (weak, only at high concentrations) [Palczewski 1988b]; Peptides from cytosolic surface of rhodopsin [Palczewski 1988b]; not inhibited by cAMP [Lee 1982]; 1-(6-Amino-9H-purin-9-yl)-1-deoxy-N-ethyl-beta-D-furanuronamide (good inhibitor) [Palczewski 1990]; 2-chloroadenosine [Palczewski 1990]; 5'-(N-ethylcarbamoyl)adenosine [Palczewski 1990]; 5'-AMP [Palczewski 1990]; 5,6-Dichloro-1-(beta-ribofuranosyl)-benzimidazole [Palczewski 1990]; 8,2'-Anhydro-8-mercapto-9-(beta-D-arabinofuranosyl)adenine (weak) [Palczewski 1990]; 8,3'-Anhydro-8-oxy-9-(beta-D-xylofuranosyl)adenine (good inhibitor) [Palczewski 1990]; 8,5'-Anhydro-8-oxy-9-(beta-D-ribofuranosyl)adenine [Palczewski 1990]; 8-Bromoadenosine (good inhibitor) [Palczewski 1990]; adenine [Palczewski 1990]; adenosine [Palczewski 1990]; ADP [Palczewski 1990]; ADPbetaS [Palczewski 1990]; AMPS [Palczewski 1990]; ATPalphaS (S-isomer) [Palczewski 1990]; diphosphate [Palczewski 1990]; Formycin monophosphate [Palczewski 1990]; isoquinoline derivative [Palczewski 1990]; inhibition studies with adenosine analogues, not inhibited by ribose 5-phosphate, ethenoadenosine, 8-bromo-AMP, 8,2'-anhydro-8-oxy-9-(beta-D-arabinofuranosyl)adenine [Palczewski 1990]; nucleoside analogue (overview) [Palczewski 1990]; purine nucleotide (overview) [Palczewski 1990]; pyrrolopyrimidine derivative (preferentially in anti-configuration, strong) [Palczewski 1990]; Sangivamycin (strong, in vivo and in vitro) [Palczewski 1990]; Toyocamycin (strong) [Palczewski 1990]; Triphosphate [Palczewski 1990]; tubercidin 5'-phosphate (good inhibitor) [Palczewski 1990]; Synthetic peptide (corresponding to sequences within opsin loops 3-4 and 5-6 and the C-terminus, bleached rhodopsin as substrate) [Kelleher 1990]; recoverin (Ca2+-dependent inhibition) [Chen 2000, Maeda 2003]; recoverin (ATP inhibits and ADP enhances the RK-recoverin interaction, inhibition mechanism; Ca2+-dependent inhibition) [Senin 2002]; chelator [Sokal 2001]; polyanion [Sokal 2001]; recoverin (Ca2+-dependent inhibition; highly specific direct Ca2+-dependent interaction with RK, N-terminal myristoyl residue of recoverin enhances RK inhibition and introduces cooperativity to the inhibitory effect, quenches high-gain phosphorylation of rhodopsin in the presence of Ca2+) [Chen 1995]
Inhibitors (-) in Bos taurus: heparin (modest inhibition) [Palczewski 1995]; Calmodulin (very poor inhibitor) [Satpaev 1998]; recoverin (Ca2+-dependent inhibition; Ca2+ is required for recoverin to bind RK, 0.1 mM ADP enhances, ATP causes RK autophosphorylation and strongly weakens inhibition, effect of N-myristoylation of recoverin on inhibition) [Satpaev 1998]; recoverin (a neuronal calcium sensor, myristoylated, inhibits the enzyme in a Ca2+-dependent manner, two Ca2+ binding sites in the EF-hand structure, high-affinity binding site mutant E121Q and low-affinity binding site mutant E85Q are unable to inhibit the enzyme, binding kinetics) [Komolov 2005]; influence of complexing lipids on the activity of the solubilized enzyme, cholesterol increases the inhibition by recoverin by facilitating the binding [Senin 2004]; recoverin (inhibits the enzyme Ca2+-dependently in detergent-resistant membranes, that are insoluble in Triton X-100, cholesterol increases the inhibition by recoverin by facilitating the binding) [Senin 2004]; recoverin (binds exclusively to an amphipathic peptide at the N-terminus of rhodopsin kinase, inhibiting rhodopsin phosphorylation without affecting catalytic activity of the kinase, calcium depletion causes release of recoverin from rhodopsin kinase, freeing the kinase to phosphorylate rhodopsin and to terminate the light response) [Higgins 2006]; recoverin (calcium-induced inhibition, structural mechanism, recoverin serves as a calcium sensor that regulates rhodopsin kinase activity, binding structures, overview, NMR structure determination and analysis of the ternary complex RK25-Ca2+-recoverin) [Ames 2006]; Calmodulin (the high affinity calmodulin binding site is localized within a stretch of amino acid residues V150-K175 in the N-terminal regulatory region of rhodopsin kinase. The inhibitory effect of calmodulin and recoverin on rhodopsin kinase activity is synergetic) [Grigoriev 2012]; recoverin (the inhibitory effect of calmodulin and recoverin on rhodopsin kinase activity is synergetic) [Grigoriev 2012]
Ki in Bos taurus: 0.004 mM for adenosine (pH 7.5, 25°C) [Palczewski 1988a]; 0.005 mM for 5'-AMP (pH 7.5, 25°C) [Palczewski 1988a]; 0.01 mM for 5'-deoxyadenosine (pH 7.5, 25°C) [Palczewski 1988a]; 0.012 mM for ADP (pH 7.5, 25°C) [Palczewski 1988a]; 0.016 mM for 3'-deoxyadenosine (pH 7.5, 25°C) [Palczewski 1988a]; 0.065 mM for 2',3'-dideoxyadenosine (pH 7.5, 25°C) [Palczewski 1988a]; 0.08 mM for adenosine 5'-monosulfate (pH 7.5, 25°C) [Palczewski 1988a]; 0.9 mM for 5'-[p-(fluorosulfonyl)benzoyl]adenosine (pH 7.5, 25°C) [Palczewski 1988b]; 0.00018 mM for Sangivamycin (pH 7.5, 30°C) [Palczewski 1990]; 0.0036 mM for tubercidin 5'-phosphate (pH 7.5, 30°C) [Palczewski 1990]; 0.004 mM for adenosine (pH 7.5, 30°C) [Palczewski 1990]; 0.004 mM for 5,6-Dichloro-1-(beta-ribofuranosyl)-benzimidazole (pH 7.5, 30°C) [Palczewski 1990]; 0.005 mM for 5'-AMP (pH 7.5, 30°C) [Palczewski 1990]; 0.0087 mM for adenine (pH 7.5, 30°C) [Palczewski 1990]; 0.01 mM for 8,3'-Anhydro-8-oxy-9-(beta-D-xylofuranosyl)adenine (pH 7.5, 30°C) [Palczewski 1990]; 0.012 mM for ADP (pH 7.5, 30°C) [Palczewski 1990]; 0.014 mM for Triphosphate (pH 7.5, 30°C) [Palczewski 1990]; 0.016 mM for 1-(6-Amino-9H-purin-9-yl)-1-deoxy-N-ethyl-beta-D-furanuronamide (pH 7.5, 30°C) [Palczewski 1990]; 0.02 mM for 8-Bromoadenosine (pH 7.5, 30°C) [Palczewski 1990]; 0.022 mM for ADPbetaS (pH 7.5, 30°C) [Palczewski 1990]; 0.022 mM for AMPS (pH 7.5, 30°C) [Palczewski 1990]; 0.024 mM for diphosphate (pH 7.5, 30°C) [Palczewski 1990]; 0.027 mM for 8,5'-Anhydro-8-oxy-9-(beta-D-ribofuranosyl)adenine (pH 7.5, 30°C) [Palczewski 1990]; 0.035 mM for ATPalphaS (pH 7.5, 30°C, S-isomer) [Palczewski 1990]; 0.036 mM for Formycin monophosphate (pH 7.5, 30°C) [Palczewski 1990]; 0.52 mM for 8,2'-Anhydro-8-mercapto-9-(beta-D-arabinofuranosyl)adenine (pH 7.5, 30°C) [Palczewski 1990]; values for synthetic peptides [Onorato 1991]; 0.3 mM for heparin (pH 7.5, 30°C) [Palczewski 1995]

References:
[Lorenz 1991] Lorenz, W.; Inglese, J.; Palczewski, K.; Onorato, J.J.; Caron, M.G.; Lefkowitz, R.J. The receptor kinase family: primary structure of rhodopsin kinase reveals similarities to the beta-adrenergic receptor kinase (1991), Proc. Natl. Acad. Sci. USA, 88, 8715-8719.
[Palczewski 1992] Palczewski, K.; Buczylko, J.; Van Hooser, P.; Carr, S.A.; Huddleston, M.J.; Crabb, J.W. Identification of the autophosphorylation sites in rhodopsin kinase (1992), J. Biol. Chem., 267, 18991-18998.
[Weller 1975] Weller, M.; Virmaux, N.; Mandel, P. Light-stimulated phosphorylation of rhodopsin in the retina: the presence of a protein kinase that is specific for photobleached rhodopsin (1975), Proc. Natl. Acad. Sci. USA, 72, 381-385.
[Shichi 1978] Shichi, H.; Somers, R.L. Light-dependent phosphorylation of rhodopsin. Purification and properties of rhodopsin kinase (1978), J. Biol. Chem., 253, 7040-7046.
[Shichi 1983] Shichi, H.; Somers, R.L.; Yamamoto, K. Rhodopsin kinase (1983), Methods Enzymol., 99, 362-366.
[Benovic 1986] Benovic, J.L.; Mayor, F.; Somers, R.L.; Caron, M.G.; Lefkowitz, R.J. Light-dependent phosphorylation of rhodopsin by beta-adrenergic receptor kinase (1986), Nature, 321, 869-872.
[Palczewski 1988a] Palczewski, K.; McDowell, J.H.; Hargrave, P.A. Purification and characterization of rhodopsin kinase (1988), J. Biol. Chem., 263, 14067-14073.
[Palczewski 1991] Palczewski, K.; Buzylko, J.; Kaplan, M.W.; Polans, A.S.; Crabb, J.W. Mechanism of rhodopsin kinase activation (1991), J. Biol. Chem., 266, 12949-12955.
[Adamus 1993] Adamus, G.; Arendt, A.; Hargrave, P.A.; Heyduk, T.; Palczewski, K. The kinetics of multiphosphorylation of rhodopsin (1993), Arch. Biochem. Biophys., 304, 443-447.
[Sitaramayya 1986] Sitaramayya, A. Rhodopsin kinase prepared from bovine rod disk membranes quenches light activation of cGMP phosphodiesterase in a reconstituted system (1986), Biochemistry, 25, 5460-5468.
[Palczewski 1988b] Palczewski, K.; McDowell, J.H.; Hargrave, P.A. Rhodopsin kinase: substrate specificity and factors that influence activity (1988), Biochemistry, 27, 2306-2313.
[Lee 1982] Lee, R.H.; Brown, B.M.; Lolley, R.N. Autophosphorylation of rhodopsin kinase from retinal rod outer segments (1982), Biochemistry, 21, 3303-3307.
[Palczewski 1990] Palczewski, K.; Kahn, N.; Hargrave, P.A. Nucleoside inhibitors of rhodopsin kinase (1990), Biochemistry, 29, 6276-6282.
[Kelleher 1990] Kelleher, D.J.; Johnson, G.L. Characterization of rhodopsin kinase purified from bovine rod outer segments (1990), J. Biol. Chem., 265, 2632-2639.
[Onorato 1991] Onorato, J.J.; Palczewski, K.; Regan, J.W.; Caron, M.G.; Lefkowitz, R.J.; Benovic, J.L. Role of acidic amino acids in peptide substrates of the beta-adrenergic receptor kinase and rhodopsin kinase (1991), Biochemistry, 30, 5118-5125.
[Chen 2000] Chen, C.K.; Hurley, J.B. Purification of rhodopsin kinase by recoverin affinity chromatography (2000), Methods Enzymol., 315, 404-410.
[Dean 1996] Dean, K.R.; Akhtar, M. Novel mechanism for the activation of rhodopsin kinase: Implications for other G protein-coupled receptor kinases (GRK's) (1996), Biochemistry, 35, 6164-6172.
[Senin 2002] Senin, I.I.; Koch, K.W.; Akhtar, M.; Philippov, P.P. Ca2+-dependent control of rhodopsin phosphorylation: Recoverin and rhodopsin kinase (2002), Adv. Exp. Med. Biol., 514, 69-99.
[Sokal 2001] Sokal, I.; Pulvermüller, A.; Buczylko, J.; Hofmann, K.P.; Palczewski, K. Rhodopsin and its kinase (2001), Methods Enzymol., 343, 578-600.
[Cai 1999] Cai, K.; Klein-Seetharaman, J.; Hwa, J.; Hubbell, W.L.; Khorana, H.G. Structure and function in rhodopsin: Effects of disulfide cross-links in the cytoplasmic face of rhodopsin on transducin activation and phosphorylation by rhodopsin kinase (1999), Biochemistry, 38, 12893-12898.
[Zhao 1999] Zhao, X.; Yokoyama, K.; Whitten, M.E.; Huang, J.; Gelb, M.H.; Palczewski, K. A novel form of rhodopsin kinase from chicken retina and pineal gland (1999), FEBS Lett., 454, 115-121.
[Bruel 2000] Bruel, C.; Cha, K.; Reeves, P.J.; Getmanova, E.; Khorana, H.G. Rhodopsin kinase: Expression in mammalian cells and a two-step purification (2000), Proc. Natl. Acad. Sci. USA, 97, 3004-3009.
[Cha 1997] Cha, K.; Bruel, C.; Inglese, J.; Khorana, H.G. Rhodopsin kinase: Expression in baculovirus-infected insect cells, and characterization of post-translational modifications (1997), Proc. Natl. Acad. Sci. USA, 94, 10577-10582.
[Chen 1995] Chen, C.K.; Inglese, J.; Lefkowitz, R.J.; Hurley, J.B. Ca2+-dependent interaction of recoverin with rhodopsin kinase (1995), J. Biol. Chem., 270, 18060-18066.
[Palczewski 1995] Palczewski, K.; Ohguro, H.; Premont, R.T.; Inglese, J. Rhodopsin kinase autophosphorylation. Characterization of site-specific mutations (1995), J. Biol. Chem., 270, 15294-15298.
[Satpaev 1998] Satpaev, D.K.; Chen, C.K.; Scotti, A.; Simon, M.I.; Hurley, J.B.; Slepak, V.Z. Autophosphorylation and ADP regulate the Ca2+-dependent interaction of recoverin with rhodopsin kinase (1998), Biochemistry, 37, 10256-10262.
[Shi 1998] Shi, W.; Sports, C.D.; Raman, D.; Shirakawa, S.; Osawa, S.; Weiss, E.R. Rhodopsin arginine-135 mutants are phosphorylated by rhodopsin kinase and bind arrestin in the absence of 11-cis-retinal (1998), Biochemistry, 37, 4869-4874.
[Maeda 2003] Maeda, T.; Imanishi, Y.; Palczewski, K. Rhodopsin phosphorylation: 30 years later (2003), Prog. Retin. Eye Res., 22, 417-434.
[Komolov 2005] Komolov, K.E.; Zinchenko, D.V.; Churumova, V.A.; Vaganova, S.A.; Weiergraeber, O.H.; Senin, I.I.; Philippov, P.P.; Koch, K.W. One of the Ca2+ binding sites of recoverin exclusively controls interaction with rhodopsin kinase (2005), Biol. Chem., 386, 285-289.
[Senin 2004] Senin, I.I.; Hoeppner-Heitmann, D.; Polkovnikova, O.O.; Churumova, V.A.; Tikhomirova, N.K.; Philippov, P.P.; Koch, K.W. Recoverin and rhodopsin kinase activity in detergent-resistant membrane rafts from rod outer segments (2004), J. Biol. Chem., 279, 48647-48653.
[Higgins 2006] Higgins, M.K.; Oprian, D.D.; Schertler, G.F. Recoverin binds exclusively to an amphipathic peptide at the N terminus of rhodopsin kinase, inhibiting rhodopsin phosphorylation without affecting catalytic activity of the kinase (2006), J. Biol. Chem., 281, 19426-19432.
[Ames 2006] Ames, J.B.; Levay, K.; Wingard, J.N.; Lusin, J.D.; Slepak, V.Z. Structural basis for calcium-induced inhibition of rhodopsin kinase by recoverin (2006), J. Biol. Chem., 281, 37237-37245.
[Singh 2008] Singh, P.; Wang, B.; Maeda, T.; Palczewski, K.; Tesmer, J.J. Structures of rhodopsin kinase in different ligand states reveal key elements involved in G protein-coupled receptor kinase activation (2008), J. Biol. Chem., 283, 14053-14062.
[Tesmer 2012] Tesmer, J.J.; Nance, M.R.; Singh, P.; Lee, H. Structure of a monomeric variant of rhodopsin kinase at 2.5 A resolution (2012), Acta Crystallogr. Sect. F, 68, 622-625.
[Orban 2012] Orban, T.; Huang, C.C.; Homan, K.T.; Jastrzebska, B.; Tesmer, J.J.; Palczewski, K. Substrate-induced changes in the dynamics of rhodopsin kinase (G protein-coupled receptor kinase 1) (2012), Biochemistry, 51, 3404-3411.
[Grigoriev 2012] Grigoriev, I.; Senin, I.; Tikhomirova, N.; Komolov, K.; Permyakov, S.; Zerni, E.; Koch, K.; Philippov, P. Synergetic effect of recoverin and calmodulin on regulation of rhodopsin kinase (2012), Front. Mol. Neurosci., 5, 28.
[Jones Brunette 2016] Jones Brunette, A.M.; Sinha, A.; David, L.; Farrens, D.L. Evidence that the rhodopsin kinase (GRK1) N-terminus and the transducin Galpha C-terminus interact with the same hydrophobic patch on rhodopsin TM5 (2016), Biochemistry, 55, 3123-3135.
[Araujo 2014] Araujo, N.A.; Sanz-Rodriguez, C.E.; Bubis, J. Binding of rhodopsin and rhodopsin analogues to transducin, rhodopsin kinase and arrestin-1 (2014), World J. Biol. Chem., 5, 254-268.
[Abbas 2019] Abbas, S.; Marino, V.; Dell Orco, D.; Koch, K.W. Molecular recognition of rhodopsin kinase GRK1 and recoverin is tuned by switching intra- and intermolecular electrostatic interactions (2019), Biochemistry, 58, 4374-4385 .